Kinetic measurements of one enzymatic reaction
Bacillus subtilis: pyridoxal 5'-phosphate synthase (glutamine hydrolyzing) (EC 4.3.3.6), pdxT (P37528), pdxS (P37527). Source: On the two components of pyridoxal 5'-phosphate synthase from Bacillus subtilis (PMID 16030023).
  forward direction; rate law Michaelis-Menten; recombinant; 37 °C; kcat 0.0003333 s^-1, concentration(Ribose 5-phosphate) 0 to 0.002 M, concentration(unknown compound) 4e-05 M, Km(Ribose 5-phosphate) 6.8e-05 ± 2e-06 M, concentration(Glyceraldehyde 3-phosphate) 0.001 M
  forward direction; rate law Michaelis-Menten; recombinant; 37 °C; kcat 0.0003333 s^-1, concentration(unknown compound) 4e-05 M, concentration(Ribose 5-phosphate) 0.0005 M, Km(Glyceraldehyde 3-phosphate) 7.7e-05 ± 2e-06 M, concentration(Glyceraldehyde 3-phosphate) 0 to 0.0015 M

Reaction: L-Glutamine + Ribose 5-phosphate + Glyceraldehyde 3-phosphate <-> Phosphate + 3 H2O + L-Glutamate + Pyridoxal phosphate (SABIO-RK)
KEGG Reaction: R10089